Ammonium Chloride (part 2 of 2)
Rattus norvegicus, Comparative Toxicogenomics Database, MeSH D000643

- Rab3d, Rab3il1, Rab3ip, Rab4a, Rab4b, Rab5a, Rab6a, Rab7a, Rab8a, Rab8b, Rab9a, Rabac1, Rabep1, Rabep2, Rabggta, Rabggtb, Rabif, Rac1, Rack1, Rad50, Raf1, Rag1, Rag2, Rala, Ralb, Ralgapa1, Ralgds, Ramp1, Ramp2, Ramp3, Ran, Rap1a, Rap2a, Rap2b, Rapgef1, Rapgef3, Rara, Rasa2, Rasa3, Rasd1, Rasd2, Rasgrf2, Rasgrp1, Rasl2-9, Rassf5, Rassf9, Ratnp-3b, Rax, Rb1, Rbck1, Rbl2, Rbm10, Rbm14, Rbm3, Rbm45, Rbp1, Rbp2, Rbp3, Rbp4, Rcan1, Rcan2, Rcn2, Rcn3, Rcvrn, Rdh10, Rdh16, Rdh7, Reg1a, Reg3a, Reg3b, Reg3g, Rela, Reln, Rem2, Ren, Renbp, Rere, Resp18, Rest, Ret, Retn, Retnla, Retsat, Rfc2, Rffl, RGD1560872, Rgl2, Rgn, Rgs1, Rgs10, Rgs11, Rgs12, Rgs14, Rgs19, Rgs2, Rgs3, Rgs4, Rgs6, Rgs7, Rgs8, Rgs9, Rgsl2h, Rhag, Rhbdl1, Rhd, Rheb, Rho, Rhoa, Rhoal1, Rhob, Rhoc, Rhoq, Rhov, Ric8a, Ric8b, Rida, Rimbp2, Rims1, Rims2, Rims3, Rims4, Rin1, Ring1, Riox2, Ripk3, Rln1, Rln3, Rnase1, Rnase1l1, Rnase1l2, Rnase2, Rnase3, Rnase4, Rnasel, Rnf103, Rnf112, Rnf138, Rnf139, Rnf34, Rnf38, Rnf39, Rnf40, Rnh1, Rnpep, Rock2, Rorb, Ros1, Rpe65, Rph3a, Rph3al (PMID 16483693)
- Rpl10, Rpl10a, RPL10AP6, RPL10AP9, Rpl10l, Rpl10l3, Rpl10-ps13, Rpl10-ps14, Rpl11, Rpl12, Rpl12a-ps1, Rpl13, Rpl13a, Rpl14, Rpl15, RPL15P17, RPL15P18, RPL15P22, RPL15P3, RPL15P7, Rpl17, Rpl18, Rpl18a, Rpl19, RPL19P12, Rpl19-ps25, Rpl21, Rpl21-ps1, RPL21-PS3, Rpl22, Rpl23, Rpl23a, RPL23AP37, RPL23AP43, RPL23AP44, RPL23AP63, RPL23AP65, RPL23AP75, RPL23P6, Rpl24, RPL24P6, Rpl26, Rpl27, Rpl27a, Rpl27al1, Rpl27al2, Rpl27al3, Rpl27al7, Rpl28, Rpl29, Rpl29l5, Rpl29-ps1, Rpl29-ps14, Rpl30, Rpl31, RPL31P17, RPL31P49, Rpl32, Rpl34, Rpl34l1, Rpl35, Rpl35a, Rpl36, Rpl36al1, RPL36-PS3, Rpl37, Rpl37a, Rpl38, Rpl39, RPL39P10, RPL39P13, RPL39P20, RPL39P27, RPL39P32, Rpl4, Rpl41, Rpl5, Rpl6, Rpl6-ps1, Rpl7, Rpl7a, RPL7AP11, RPL7AP27, RPL7AP30, RPL7AP62, RPL7AP66, RPL7AP70, Rpl7-ps31, Rpl8, RPL8P2, Rpl9, Rpl9l1, Rpl9-ps18, Rpl9-ps20, Rpl9-ps28, Rplp0, Rplp1, Rplp1l1, Rplp2, Rpn1, Rpn2, Rps10, Rps11, Rps12, Rps12l6, Rps12-ps1, Rps13, RPS13P2, RPS13P8, Rps14, Rps15, Rps15a, RPS15AP11, RPS15AP12, RPS15AP17, RPS15AP19, RPS15AP24, RPS15P5, Rps16, RPS16P1, RPS16P10, Rps17, Rps18, Rps19, Rps2, Rps20, Rps21, Rps23, Rps24, Rps25, RPS25P8, Rps26, RPS26P2, RPS26P20, RPS26P25, RPS26P31, RPS26P35, RPS26P38, RPS26P39, RPS26P50, RPS26P53, RPS26P54, RPS26P6, RPS26P8, Rps27, Rps27a, RPS27AP11, RPS27AP12, RPS27AP16, Rps27l (PMID 16483693)
- Rps28, Rps29, RPS29P11, RPS29P16, RPS29P17, RPS29P3, RPS29P9, Rps3, Rps3a, Rps3l1, Rps4x, RPS4XP13, RPS4XP6, Rps5, Rps6, Rps6ka2, Rps6kb1, RPS6P1, RPS6P25, Rps7, RPS7P10, RPS7P11, RPS7P4, Rps8, RPS8P10, RPS8P8, Rps9, Rps9l1, Rpsa, Rrad, Rraga, Rragb, Rsad2, RT1-A1, RT1-A2, RT1-A3, RT1-Ba, RT1-CE1, RT1-CE11, RT1-CE12, RT1-CE14, RT1-CE16, RT1-CE2, RT1-CE3, RT1-CE4, RT1-CE5, RT1-CE7, RT1-Cl, RT1-Da, RT1-Db1, RT1-DMa, RT1-DOb, Rt1-ec2, RT1-M3-1, RT1-M5, RT1-N1, RT1-N2, RT1-N3, RT1-T18, Rtn4, Rtn4r, Rtn4rl1, Rtn4rl2, Runx1, Runx2, Runx3, Rup2, Ruvbl1, Rxra, Rxrg, Ryk, Ryr1, S100a1, S100a10, S100a4, S100a5, S100a6, S100a8, S100a9, S100b, S100g, S100vp, S1pr1, S1pr2, S1pr3, S1pr5, Sacm1l, Sae1, Safb, Saraf, Sardh, Sars1, Sart1, Saxo4, Sbk1, Sbp, Shbg, Sc5d, Scaf1, Scaf4, Scaf8, Scamp1, Scamp2, Scamp3, Scamp5, Scaper, Scarb1, Scarb2, Scd, Scfd1, Scg2, Scg3, Scg5, Scgb1a1, Scgb1d2, Scgb1d4, Scgb2a1, Sclt1, Scn1b, Scn2b, Scn3a, Scn3b, Scn4a, Scn5a, Scn8a, Scn9a, Scnn1a, Scnn1g, Scp2, Scpep1, Scrg1, Sct, Sctr, Sdc1, Sdc2, Sdc3, Sdc4, Sdcbp, Sdccag8, Sdf4, Sdha, Sds, Sebox, Sec1, Sec11a, Sec11c, Sec14l2, Sec14l3, Sec31a, Sec61a1, Sec61g-ps3 (PMID 16483693)
- Secisbp2, Sel1l, Sele, Selenbp1, Selenof, Selenok, Selenop, Selenos, Sell, Selp, Selplg, Sema3a, Sema3d, Sema4f, Sema6b, Sema6c, Semg1, Senp2, Septin2, Septin3, Septin5, Septin7, Septin9, Serbp1, Serinc5, Serp1, Serpina1, Serpina10, Serpina11, Serpina12, Serpina3m, Serpina3n, Serpina4, Serpina5, Serpina7, Serpina9, Serpinb10, Serpinb2, Serpinb5, Serpinb7, Serpind1, Serpine1, Serpine2, Serpinf1, Serpinh1, Serpini1, Serpini2, Sert1, Setd4, Sf1, Sf3b1, Sfmbt1, Sfpq, Sfrp1, Sfrp2, Sfrp4, Sftpb, Sftpc, Sftpd, Sfxn1, Sfxn3, Sgk1, Sgk2, Sgms1, Sgpl1, Sgpp1, Sgtb, Sh2b2, Sh3bp5, Sh3gl2, Sh3gl3, Sh3kbp1, Shank1, Shank2, Sharpin, Shc1, Shc3, Shh, Shox2, Shroom2, Si, Siah1, Siah2, Sigmar1, Sik1, Sipa1l1, Sirpa, Sirt2, Six1, Six3, Skap1, Skap2, Sla, Slc10a1, Slc10a2, Slc11a1, Slc11a2, Slc12a2, Slc12a3, Slc12a4, Slc12a5, Slc12a8, Slc13a1, Slc13a3, Slc13a5, Slc14a1, Slc14a2, Slc15a1, Slc15a2, Slc15a3, Slc15a4, Slc16a1, Slc16a10, Slc16a2, Slc16a3, Slc16a7, Slc16a8, Slc17a3, Slc17a6, Slc17a7, Slc17a8, Slc18a1, Slc18a2, Slc18a3, Slc19a1, Slc1a1, Slc1a2, Slc1a3, Slc1a5, Slc1a6, Slc20a1, Slc22a1, Slc22a12, Slc22a17, Slc22a2, Slc22a23, Slc22a25, Slc22a3, Slc22a4, Slc22a6, Slc22a7, Slc22a8, SLC22A9, Slc23a1, Slc23a2, Slc24a2, Slc24a3, Slc25a1, Slc25a10, Slc25a11 (PMID 16483693)
- Slc25a14, Slc25a16, Slc25a20, Slc25a25, Slc25a27, Slc25a3, Slc25a4, Slc25a5, Slc25a5l1, Slc25a5-ps5, Slc26a1, Slc26a2, Slc26a3, Slc26a4, Slc26a5, Slc27a1, Slc27a2, Slc27a5, Slc28a1, Slc28a2, Slc28a3, Slc29a1, Slc29a2, Slc29a3, Slc2a1, Slc2a13, Slc2a2, Slc2a3, Slc2a4, Slc2a5, Slc2a8, Slc30a1, Slc30a2, Slc30a3, Slc30a4, Slc31a1, Slc32a1, Slc33a1, Slc34a1, Slc34a2, Slc34a3, Slc35a4, Slc35e4, Slc36a1, Slc36a2, Slc37a4, Slc38a2, Slc38a3, Slc38a4, Slc38a5, Slc3a1, Slc40a1, Slc45a1, Slc4a1, Slc4a10, Slc4a2, Slc4a3, Slc4a4, Slc4a7, Slc4a9, Slc5a1, Slc5a11, Slc5a2, Slc5a3, Slc5a5, Slc5a6, Slc5a7, Slc6a1, Slc6a11, Slc6a12, Slc6a13, Slc6a15, Slc6a18, Slc6a2, Slc6a20a, Slc6a3, Slc6a4, Slc6a5, Slc6a6, Slc6a7, Slc6a8, Slc7a1, Slc7a10, Slc7a2, Slc7a3, Slc7a5, Slc7a6os, Slc7a7, Slc7a8, Slc7a9, Slc8a2, Slc9a1, Slc9a2, Slc9a3, Slc9a4, Slc9a5, Slco1a4, Slco1a5, Slco1a6, Slco1b2, Slco1c1, Slco2b1, Slco4a1, Slco6b1, Slco6c1, Slfn3, Slit1, Slit2, Slit3, Slpi, Slu7, Smad1, Smad2, Smad4, Smad5, Smad7, Smad9, Smarca4, Smarcd2, Smc1a, Smc3, Smcp, Smim3, Smim38, Smn1, Smo, Smpd2, Smpx, Smr3a, Smr3b, Smu1, Smug1, Snai1, Snap25, Snap29, Sncb, Sncg, Snd1, Snn, Snora7b, Snord38a, Snord38b, Snord46, Snord55, Snrk, Snrpb, Snrpn, Snu13, Snurf, Snx1 (PMID 16483693)
- Snx16, Snx27, Soat1, Soat2, Socs1, Socs2, Socs3, Sod1, Sod2, Sod3, Sorbs3, Sord, Xdh, Sort1, Sos2, Sost, Sostdc1, Sox5, Sox9, Sp1, Sp4, Sp7, Spa17, Spag11b, Spag4, Spag5, Spam1, Sparc, Sparcl1, Spata2, Spata6, Spata7, Spats1, Spdya, Spef2, Speg, Sphk1, Spink1, Spn, Spon1, Spon2, Spp1, Spp2, Spr, Tacr1, Sprr1a, Spt1, Sptbn1, Sptbn2, Sqle, Sqstm1, Sra1, Src, Srcin1, Srd5a1, Srd5a2, Srek1, Srgn, Srm, Srpx, Srsf5, Sry, Ssb, Ssbp1, Ssr4, Ssrp1, Sst, Sstr1, Sstr2, Sstr3, Sstr4, Sstr5, Ssx2ip, St13, St18, St3gal2, St3gal3, St3gal5, St6gal1, St8sia1, St8sia2, St8sia3, Stag3, Stambp, Star, Stat1, Stat3, Stat4, Stat5a, Stat5b, Stat6, Stau1, Stc1, Stc2, Stip1, Stk10, Stk16, Stk17b, Stk3, Stk39, Stmn1, Stmn2, Stox2, Strbp, Strn, Strn3, Sts, Stx12, Stx17, Stx1a, Stx2, Stx3, Stx4, Stx5, Stx6, Stx7, Stx8, Stxbp1, Stxbp2, Stxbp3, Stxbp5, Sub1, Suclg1, Sulf1, Sult1a1, Sult1b1, Sult1c2, Sult1c2a, Sult1c3, Sult1d1, Sult1e1, Sult2a2, Sult2a6, Sumo2, Sumo3, Suox, Supt5h, Surf1, Surf4, Sv2a, Sv2b, Sv2c, Sval1, Sval2, Svop, Svs4, Svs5, Sycn, Sycp1, Sycp3, Syf2, Syk (PMID 16483693)
- Syn1, Syn2, Syn3, Syne1, Syngap1, Syngr1, Synj1, Synj2, Synj2bp, Synm, Synpo, Synpr, Synrg, Syp, Syt1, Syt10, Syt11, Syt12, Syt13, Syt17, Syt2, Syt3, Syt4, Syt5, Syt6, Syt8, Syt9, Sytl4, Sytl5, Taar1, Taar6, Taar7a, Taar7b, Taar7d, Taar7e, Taar7f-ps, Taar7g, Taar8a, Taar8b, Taar8c, Taar9, Tac1, Tac3, Tac4, Tacr3, Taf2, Taf6, Taf9b, Tagln, Tagln3, Taldo1, Tamalin, Tank, Taok1, Taok2, Tap1, Tap2, Tapbp, Tas1r1, Tas1r2, Tas1r3, Tas2r105, Tas2r107, Tas2r114, Tas2r118, Tas2r119, Tas2r121, Tas2r123, Tas2r126, Tas2r13, Tas2r130, Tat, Tax1bp1, Tbkbp1, Tbxa2r, Tbxas1, Tcam1, Tcea2, Tcf21, Tcf4, Tcn2, Tcp1, Tctn2, Tdg, Tdo2, Tec, Tecr, Tecrl2, Tef, Tekt1, Tenm2, Tert, Tesk2, Testin, Tex101, Tfam, Tfb1m, Tff1, Tff2, Tff3, Tfpi, Tfpi2, Tfrc, Tg, Tgfa, Tgfb1, Tgfb1i1, Tgfb2, Tgfb3, Tgfbr1, Tgfbr2, Tgfbr3, Tgm1, Tgm2, Tgoln2, Th, Thbd, Thbs4, Thop1, Thpol1, Thra, Thrb, Thrsp, Thtpa, Thy1, Tial1, Tie1, Timm10, Timm10b, Timm13, Timm17a, Timm22, Timm23, Timm44, Timm8a1, Timm8b, Timm9, Timp1, Timp2, Timp3, Tinagl1, Tjp2, Tk1, Tkt, Tle4, Tlr4, Tm4sf4, Tmbim6, Tmed10, Tmed2 (PMID 16483693)
- Tmeff1, Tmem132a, Tmem14c, Tmem150a, Tmem158, Tmem171, Tmem176b, Tmem184c, Tmem33, Tmem37, Tmf1, Tmlhe, Tmod1, Tmod2, Tmpo, Tmprss11d, Tmprss2, Tmprss5, Tmsb10, Tmsb15b2, Tnf, Tnfrsf11b, Tnfrsf12a, Tnfrsf1b, Tnfrsf4, Tnfrsf8, Tnfsf10, Tnfsf11, Tnfsf15, Tnfsf4, Tnmd, Tnni1, Tnni2, Tnni3, Tnnt1, Tnnt2, Tnnt3, Tnp1, Tnp2, Tnr, Tnrc6b, Tns1, Tnxa-ps1, Tnxb, Tob1, Tomm20, Tor1a, Tor1aip1, Tox4, Tp53, Tp53inp1, Tp63, Tpbg, Tpbpa, Tph1, Tph2, Tpi1, Tpi1l2, Tpm1, Tpm2, Tpm3, Tpm4, Tpmt, Tpo, Tpp1, Tpp2, Tpra1, Tpsab1, Tpsb2, Tpsg1, Tpt1, Tra2b, Tradd, Traf7, Trafd1, Trak2, Trdn, Treh, Trh, Trhr, Mlnr, Trib1, Trib3, Trim17, Trim23, Trim28, Trim3, Trim50, Trim63, Trim9, Tp53inp2, Trpc2, Trpc3, Trpc5, Trpc6, Trpm4, Trpm7, Trpm8, Trpv2, Trpv4, Trpv5, Trpv6, Tsc1, Tsc2, Tsc22d1, Tsc22d3, Tsga10, Tshb, Tshr, Tspan2, Tspan8, Tspo, Tst, Tsx, Ttl, Ttn, Ttpa, Ttr, Tub, Tuba1a, Tuba1b, Tuba3a, Tuba3b, Tubb2b, Tubb3, TUBBP1, TUBBP2, Tubg1, Twist1, Twist2, Txn1, Txn2, Txndc9, Txnl1, Txnrd1, Tyms, Tyro3, Uba1y, Uba3, Uba52, Ubb, Ubc, Ubd, Ube2b, Ube2d2, Ube2d3, Ube2g1, Ube2i, Ube2n, Ube2v2, Ubqln1 (PMID 16483693)
- Ubtf, Ubxn11, Uchl1, Uchl3, Uchl3-ps1, Uck2, Ucn, Ucn2, Ucp1, Ucp2, Ucp3, Ufd1, Ugcg, Ugdh, Uggt1, Ugt1a1, Ugt1a2, Ugt1a3, Ugt1a5, UGT1A6, Ugt1a7c, Ugt1a8, Ugt1a9, Ugt2a1, Ugt2b1, Ugt2b35, Ugt2b7, Ugt8, Uhmk1, Uhmk1l1, Umod, Unc119, Unc13b, Unc13c, Unc13d, Unc50, Unc5b, Uncx, Upb1, Uqcrfs1, Urod, Usf1, Usf2, Ush2a, Uso1, Usp15, Usp2, Slc22a28, Slc22a30, Utp11, Utrn, Uts2, Uts2r, Uxs1, Vac14, Vamp1, Vamp2, Vamp3, Vamp5, Vamp7, Vamp8, Vapa, Vapb, Vars1, Vars2, Vav1, Vax1, Vax2, Vcam1, Vcpip1, Vcsa2, Vdac1, Vdac2, Vdac3, Vdr, Vegfa, Vegfb, Vegfc, Vegfd, Vegp2, Vgf, Vhl, Vim, Vip, Vipr2, Vldlr, Vmp1, Vof16, Vom1r102, Vom1r103, Vom2r17, Vom2r18, Vom2r19, Vom2r25, Vom2r27, Vom2r30, Vom2r31, Vom2r32, Vom2r40, Vom2r41, Vom2r42, Vom2r43, Vom2r44, Vom2r46, Vom2r50, Vom2r52, Vom2r53, Vom2r66, Vom2r75, Vom2r78, Vom2r-ps24, Vom2r-ps45, Vom2r-ps52, Vom2r-ps53, Vom2r-ps71, Vps25, Vps33a, Vps33b, Vps45, Vps4a, Vps52, Vps54, Vsnl1, Vsx2, Vti1b, Vtn, Vwf, Wap, Washc2c, Wbp2, Wbp4, Wdr44, Wdr46, Wdr7, Wee1, Wfdc1, Wfdc18, Wfdc2, Wfs1, Whr1, Wipf1, Wipf3, Wnk1, Wnk4, Wnt11, Wnt2, Wnt2b, Wnt4, Wnt5a, Wnt5b (PMID 16483693)
- Wnt7a, Wrnip1, Wt1, Xab2, Xbp1, Xcl1, Xiap, Xpnpep1, Xpo1, Xrcc1, Xrcc5, Xrcc6, Xylt1, Xylt2, Ybx1, Ybx3, Yes1, Ykt6, Yme1l1, Yrdc, Ythdc1, Ywhab, Ywhae, Ywhag, Ywhah, Ywhaq, Yy1, Zbtb10, Zbtb14, Zbtb18, Zbtb22, Zbtb7a, Zc3hav1, Zdhhc2, Zdhhc7, Zeb1, Zfand4, Zfp101, Zfp148, Zfp157, Zfp180, Zfp260, Zfp335, Zfp347, Zfp354a, Zfp354c, Zfp36, Zfp37, Zfp382, Zfp384, Zfp422, Zfp423, Zfp637, Zfp709, Zfp715, Zfp91, Zfp94, Zfx, Zg16, Zhx1, Zhx2, Zhx3, Zic1, Zmat3, ZNF160, Zfp394, Zfp483, Znf568l-ps1, Zfp597, Zfp689, Zng1a, Zp1, Zp3, Zp4, Zranb2, Zscan12, Zwint, Zyx (PMID 16483693)

Ammonium Chloride results in decreased expression of protein:
- Actb, Akt1, App, Calr, Camk4, Canx, Cav1, Cdc25b, Cdc7, Cdh1, Cdk7, Cdkn1c, Celf1, Cfl1, Chek1, Cnn1, Cnp, Cntf, Crkl, Cyth2, Cyth3, Ddc, Des, Dusp1, Egfr, Ezr, Fn1, Gfap, Grb2, Grin2a, Ina, Jup, Kif3a, Krt19, Krt4, Kng2, Map1b, Map2, Mapk7, Mcl1, NAK, Ncstn, Rela, Nfkbia, Parva, Pla2g5, Plcg1, Prkca, Prkcb, Pten, Ptk2, S100b, Sgk1, Snap25, Stmn1, Stx1a, Suv39h1, Syt1, Th, Tph1, Tpm1, Tubb1, Tubb3, Vcl (PMID 16483693)
- Fos, Sp1 (PMID 17442060)
- Gucy1a1, Gucy1b1 (PMID 16517024)
- Mbp, Nefm (PMID 18722528)

Ammonium Chloride results in increased expression of protein:
- Abl1, Aifm1, Atf2, Bcl10, Bcl2l1, CASP10, Casp12, Casp4, CASP5, Casp6, Casp7, Casp8, Casp9, Ccnd1, Ccnd3, Cdc27, Cdk6, Cdkn2a, Chek2, Csta, Ctnna1, Ctnnb1, Ctnnd1, Ctsd, Dapk1, Daxx, Ddit3, Diablo, E2f1, Erap1, Gjb1, Hat1, Hdac1, Hdac2, Hdac4, Hspd1, Jmjd6, Jun, Kat2b, Krt13, Krt7, Map2k2, Mapk3, Mdm2, Myc, Myh2, Myo5a, Nedd8, Nos3, Nutf2, Ptk2b, Raf1, Ran, Smad4, Sncb, Top1, Tp53, Tp63, Tubb4a, Tubg1 (PMID 16483693)
- Hmox1, Sod2 (PMID 12420312)
- Mpo, Tlr5 (PMID 30508503)
- Npr1, Npr2 (PMID 16517024)
- Aqp4 (PMID 14663195)
- Nos2 (PMID 11923223)

Ammonium Chloride results in increased expression of mRNA:
- Atrx, Bax, Ccnd1, Cdk4, Cdkn1a, Comt, Etf1, Hivep1, Hmox1, Hnrnpk, Hspa9, Hspd1, Hyou1, Map2k1, Map2k2, Mdm2, Pak2, Pcna, Ptges3, Rpa2, St13, Ube2b (PMID 12420312)
- Ccl2, Il1b, Il6, Tnf (PMID 30508503)
- Gucy1b1 (PMID 16517024)
- Nos3 (PMID 23343352)
- Snca (PMID 16483693)

Ammonium Chloride affects the expression of protein:
- Casp3, Ccnb1, Ccnd2, Cdc6, Cdk4, Dmd, Glul, Krt18, Nefh, Ngfr, Prkcg (PMID 16483693)

Ammonium Chloride results in decreased expression of mRNA:
- Actb, Cntf, Gfap, Tubb5 (PMID 16483693)
- Fos, Sp1 (PMID 17442060)
- Gucy1b1 (PMID 16517024)

Ammonium Chloride results in increased phosphorylation of protein:
- Akt1, Grin1 (PMID 16678351)
- Mapk1, Mapk3 (PMID 11923223)
- Mapk8, Mapk9 (PMID 30508503)

Ammonium Chloride results in increased activity of protein:
- Casp1, Casp2, Casp8 (PMID 18722528)
- Casp3, Casp9 (PMID 14535961)
- Slc4a4 (PMID 17325238)

Ammonium Chloride results in decreased expression of protein modified form:
- Akt1, Mapt, PAK, Ptk2b (PMID 16483693)

Ammonium Chloride results in increased expression of protein modified form:
- Casp3, Nfkbia, Rela (PMID 30508503)
- Ptk2b (PMID 16483693)

Ammonium Chloride results in decreased phosphorylation of protein:
- Fos, Sp1 (PMID 17442060)
- Bad (PMID 14535961)

Ammonium Chloride affects the metabolism of protein:
- Gapdh, Glul, Tspo (PMID 11923223)

Ammonium Chloride results in increased cleavage of protein:
- Cdk5 (PMID 18722528)
- Parp1 (PMID 14535961)

Ammonium Chloride affects the localization of protein:
- Grin1, Grin2a (PMID 16678351)

Ammonium Chloride results in decreased activity of protein:
- Glul (PMID 11923223)

Ammonium Chloride results in increased degradation of protein:
- Nfkbia (PMID 11923223)

Ammonium Chloride results in increased oxidation of mRNA:
- Slc1a3 (PMID 18506841)

Interactions in context:
- Ammonium Chloride results in increased activity of [ATP12A protein binds to ATP1B1 protein] (PMID 16046397)
- Ammonium Chloride inhibits the reaction [Cadmium Chloride results in decreased expression of ATP1A1 protein] (PMID 10506578)
- 4-aminocrotonic acid inhibits the reaction [Ammonium Chloride results in decreased phosphorylation of BAD protein] (PMID 14535961)
- Cyclosporine inhibits the reaction [Ammonium Chloride results in decreased phosphorylation of BAD protein] (PMID 15036616)
- Tacrolimus inhibits the reaction [Ammonium Chloride results in decreased phosphorylation of BAD protein] (PMID 15036616)
- Ammonium Chloride inhibits the reaction [protosappanin A results in increased degradation of BAX protein] (PMID 33225685)
- (1,2,5,6-tetrahydropyridin-4-yl)methylphosphinic acid inhibits the reaction [4-aminocrotonic acid inhibits the reaction [Ammonium Chloride results in increased activity of CASP3 protein]] (PMID 14535961)
- 4-aminocrotonic acid inhibits the reaction [Ammonium Chloride results in increased activity of CASP3 protein] (PMID 14535961)
- Roscovitine inhibits the reaction [Ammonium Chloride results in increased activity of CASP3 protein] (PMID 18722528)
- TLR5 gene mutant form inhibits the reaction [Ammonium Chloride results in increased expression of CASP3 protein modified form] (PMID 30508503)
- (1,2,5,6-tetrahydropyridin-4-yl)methylphosphinic acid inhibits the reaction [4-aminocrotonic acid inhibits the reaction [Ammonium Chloride results in increased activity of CASP9 protein]] (PMID 14535961)
- 4-aminocrotonic acid inhibits the reaction [Ammonium Chloride results in increased activity of CASP9 protein] (PMID 14535961)
- TLR5 gene mutant form inhibits the reaction [Ammonium Chloride results in increased expression of CCL2 mRNA] (PMID 30508503)
- CDK5 protein affects the susceptibility to Ammonium Chloride (PMID 18722528)
- [EGF protein co-treated with Ammonium Chloride] results in increased expression of MYC mRNA (PMID 12632255)
- Ammonium Chloride inhibits the reaction [antofine results in decreased expression of GJA1 protein] (PMID 23403203)
- Melatonin inhibits the reaction [Ammonium Chloride results in increased expression of HMOX1 mRNA] (PMID 12420312)
- Taurine inhibits the reaction [Ammonium Chloride results in increased expression of HMOX1 mRNA] (PMID 12420312)
- TLR5 gene mutant form inhibits the reaction [Ammonium Chloride results in increased expression of HMOX1 mRNA] (PMID 30508503)
- TLR5 gene mutant form inhibits the reaction [Ammonium Chloride results in increased expression of IL1B mRNA] (PMID 30508503)
- TLR5 gene mutant form inhibits the reaction [Ammonium Chloride results in increased expression of IL6 mRNA] (PMID 30508503)
- Dizocilpine Maleate inhibits the reaction [Ammonium Chloride results in increased phosphorylation of MAPK1 protein] (PMID 11923223)
- Uric Acid inhibits the reaction [Ammonium Chloride results in increased phosphorylation of MAPK1 protein] (PMID 11923223)
- Dizocilpine Maleate inhibits the reaction [Ammonium Chloride results in increased phosphorylation of MAPK3 protein] (PMID 11923223)
- Uric Acid inhibits the reaction [Ammonium Chloride results in increased phosphorylation of MAPK3 protein] (PMID 11923223)
- TLR5 gene mutant form inhibits the reaction [Ammonium Chloride results in increased phosphorylation of MAPK8 protein] (PMID 30508503)
- TLR5 gene mutant form inhibits the reaction [Ammonium Chloride results in increased phosphorylation of MAPK9 protein] (PMID 30508503)
- TLR5 gene mutant form inhibits the reaction [Ammonium Chloride results in increased expression of MPO protein] (PMID 30508503)
- Roscovitine inhibits the reaction [Ammonium Chloride results in decreased expression of NEFM protein] (PMID 18722528)
- 1,2-bis(2-aminophenoxy)ethane N,N,N',N'-tetraacetic acid acetoxymethyl ester inhibits the reaction [Ammonium Chloride results in increased degradation of NFKBIA protein] (PMID 11923223)
- benzyloxycarbonylleucyl-leucyl-leucine aldehyde inhibits the reaction [Ammonium Chloride results in increased degradation of NFKBIA protein] (PMID 11923223)
- Dizocilpine Maleate inhibits the reaction [Ammonium Chloride results in increased degradation of NFKBIA protein] (PMID 11923223)
- pyrrolidine dithiocarbamic acid inhibits the reaction [Ammonium Chloride results in increased degradation of NFKBIA protein] (PMID 11923223)
- TLR5 gene mutant form inhibits the reaction [Ammonium Chloride results in increased expression of NFKBIA protein modified form] (PMID 30508503)
- benzyloxycarbonylleucyl-leucyl-leucine aldehyde inhibits the reaction [Ammonium Chloride results in increased expression of NOS2 protein] (PMID 11923223)
- Dizocilpine Maleate inhibits the reaction [Ammonium Chloride results in increased expression of NOS2 protein] (PMID 11923223)
- pyrrolidine dithiocarbamic acid inhibits the reaction [Ammonium Chloride results in increased expression of NOS2 protein] (PMID 11923223)
- (1,2,5,6-tetrahydropyridin-4-yl)methylphosphinic acid inhibits the reaction [4-aminocrotonic acid inhibits the reaction [Ammonium Chloride results in increased cleavage of PARP1 protein]] (PMID 14535961)
- 4-aminocrotonic acid inhibits the reaction [Ammonium Chloride results in increased cleavage of PARP1 protein] (PMID 14535961)
- TLR5 gene mutant form inhibits the reaction [Ammonium Chloride results in increased expression of RELA protein modified form] (PMID 30508503)
- TLR5 gene mutant form inhibits the reaction [Ammonium Chloride results in increased expression of TLR5 protein] (PMID 30508503, 30508503)
- TLR5 gene mutant form inhibits the reaction [Ammonium Chloride results in increased expression of TNF mRNA] (PMID 30508503)
- TSPO protein affects the susceptibility to Ammonium Chloride (PMID 17893919)

Effects on cell and tissue processes:
- Ammonium Chloride results in decreased ammonium homeostasis, in Serum (PMID 30508503)
- [Ammonium Chloride results in decreased ammonium homeostasis] which results in increased abundance of Ammonia, in Serum (PMID 30508503)
- Ammonium Chloride results in increased bilirubin transport, in Serum (PMID 30508503)
- [Ammonium Chloride results in increased bilirubin transport] which results in increased abundance of Bilirubin, in Serum (PMID 30508503)
- TLR5 gene mutant form inhibits the reaction [Ammonium Chloride results in increased bilirubin transport], in Serum (PMID 30508503)
- TLR5 gene mutant form inhibits the reaction [[Ammonium Chloride results in increased bilirubin transport] which results in increased abundance of Bilirubin], in Serum (PMID 30508503)
- Ammonium Chloride results in increased canonical glycolysis, in Liver, Hepatocytes, Cells, Cultured (PMID 31974165)
- [Ammonium Chloride results in increased canonical glycolysis] which affects lactate biosynthetic process, in Liver, Hepatocytes, Cells, Cultured (PMID 31974165)
- Ammonium Chloride results in increased detection of oxidative stress, in Brain (PMID 23343352)
- Sildenafil Citrate inhibits the reaction [Ammonium Chloride results in increased detection of oxidative stress], in Brain (PMID 23343352)
- Ammonium Chloride results in increased glutathione metabolic process, in Serum (PMID 30508503)
- [Ammonium Chloride results in increased glutathione metabolic process] which results in decreased abundance of Glutathione, in Serum (PMID 30508503)
- TLR5 gene mutant form inhibits the reaction [Ammonium Chloride results in increased glutathione metabolic process], in Serum (PMID 30508503)
- TLR5 gene mutant form inhibits the reaction [[Ammonium Chloride results in increased glutathione metabolic process] which results in decreased abundance of Glutathione], in Serum (PMID 30508503)
- Ammonium Chloride results in increased lipid oxidation, in Serum (PMID 30508503)
- [Ammonium Chloride results in increased lipid oxidation] which results in increased abundance of Malondialdehyde, in Serum (PMID 30508503)
- TLR5 gene mutant form inhibits the reaction [Ammonium Chloride results in increased lipid oxidation], in Serum (PMID 30508503)
- TLR5 gene mutant form inhibits the reaction [[Ammonium Chloride results in increased lipid oxidation] which results in increased abundance of Malondialdehyde], in Serum (PMID 30508503)
- Ammonium Chloride results in increased NADP metabolic process, in Liver, Hepatocytes, Cells, Cultured (PMID 31974165)
- [Ammonium Chloride results in increased NADP metabolic process] which results in increased abundance of NADP, in Liver, Hepatocytes, Cells, Cultured (PMID 31974165)
- [Glucose co-treated with S 4048] inhibits the reaction [Ammonium Chloride results in increased NADP metabolic process], in Liver, Hepatocytes, Cells, Cultured (PMID 31974165)
- [Glucose co-treated with S 4048] inhibits the reaction [[Ammonium Chloride results in increased NADP metabolic process] which results in increased abundance of NADP], in Liver, Hepatocytes, Cells, Cultured (PMID 31974165)
- Ammonium Chloride results in increased negative regulation of glutathione peroxidase activity, in Serum (PMID 30508503)
- TLR5 gene mutant form inhibits the reaction [Ammonium Chloride results in increased negative regulation of glutathione peroxidase activity], in Serum (PMID 30508503)
- Ammonium Chloride results in increased negative regulation of superoxide dismutase activity, in Serum (PMID 30508503)
- TLR5 gene mutant form inhibits the reaction [Ammonium Chloride results in increased negative regulation of superoxide dismutase activity], in Serum (PMID 30508503)
- Ammonium Chloride results in increased positive regulation of apoptotic process, in Liver (PMID 30508503)
- TLR5 gene mutant form inhibits the reaction [Ammonium Chloride results in increased positive regulation of apoptotic process], in Liver (PMID 30508503)
- Ammonium Chloride results in increased positive regulation of NF-kappaB transcription factor activity, in Liver (PMID 30508503)
- TLR5 gene mutant form inhibits the reaction [Ammonium Chloride results in increased positive regulation of NF-kappaB transcription factor activity], in Liver (PMID 30508503)
- Ammonium Chloride results in increased positive regulation of p38MAPK cascade, in Liver (PMID 30508503)
- TLR5 gene mutant form inhibits the reaction [Ammonium Chloride results in increased positive regulation of p38MAPK cascade], in Liver (PMID 30508503)
- Ammonium Chloride results in increased positive regulation of protein import into nucleus, in Liver (PMID 30508503)
- [Ammonium Chloride results in increased positive regulation of protein import into nucleus] which affects the localization of RELA protein modified form, in Liver (PMID 30508503)
- TLR5 gene mutant form inhibits the reaction [Ammonium Chloride results in increased positive regulation of protein import into nucleus], in Liver (PMID 30508503)
- TLR5 gene mutant form inhibits the reaction [[Ammonium Chloride results in increased positive regulation of protein import into nucleus] which affects the localization of RELA protein modified form], in Liver (PMID 30508503)
- Ammonium Chloride results in increased positive regulation of reactive oxygen species biosynthetic process, in Liver, Hepatocytes (PMID 30508503)
- TLR5 gene mutant form inhibits the reaction [Ammonium Chloride results in increased positive regulation of reactive oxygen species biosynthetic process], in Liver, Hepatocytes (PMID 30508503)
